# Acetorphine (INN)
KEGG drug D12700

Properties
  Formula: C27H35NO5
  Exact mass: 453.2515
  Mol weight: 453.57

Efficacy
  Analgesic (veterinary), Anesthetic (veterinary), Opioid receptor agonist

Targets
  OPRM1
  OPRK1
  OPRD1

Pathways of the targets
  Neuroactive ligand-receptor interaction (hsa04080)

Class
  Neuropsychiatric agent
  DG01564  Opioid receptor agonist
  Analgesic
  DG01984  Opioid analgesics

Classification
  Drug groups > Neuropsychiatric agent > DG01564  Opioid receptor agonist
  Drug groups > Analgesic > DG01984  Opioid analgesics
  Target-based classification of drugs > G Protein-coupled receptors > Rhodopsin family > Opioid > OPRM1
  Target-based classification of drugs > G Protein-coupled receptors > Rhodopsin family > Opioid > OPRK1
  Target-based classification of drugs > G Protein-coupled receptors > Rhodopsin family > Opioid > OPRD1
  Narcotics and psychotropics in Japan [br08308.html] > Narcotics by Cabinet Order Article 1 (163 substances)

Cross-references
  CAS: 25333-77-1
  PubChem: 497621113
